ESR2
Organism: Homo sapiens

Complexes listed under this subunit:
ESR2 x2 [PDB; PDB:2z4b, PDB:2qtu, PDB:4j24, PDB:5toa, PDB:1u9e, PDB:4j26, PDB:2i0g, PDB:1u3q]